# 1,2-Dihydroxy-7-hydroxymethylnaphthalene
KEGG compound C14105

## Properties
Formula: C11H10O3
Exact mass: 190.0630
Mol weight: 190.19

## Reactions
cis-1,2-Dihydroxy-1,2-dihydro-7-hydroxymethylnaphthalene + NAD+ <=> 1,2-Dihydroxy-7-hydroxymethylnaphthalene + NADH + H+ (R06931, EC 1.3.1.29)
1,2-Dihydroxy-7-hydroxymethylnaphthalene + Oxygen <=> 2-Hydroxy-7-hydroxymethylchromene-2-carboxylate (R06932, EC 1.13.-.-)

## Pathways
Naphthalene degradation (map00626)
Microbial metabolism in diverse environments (map01120)

## Cross-references
PubChem: 854341
NIKKAJI: J2.787.877F
